Text mining of the figure suggests these Homo sapiens genes: CCL5, MICE, CXCL2

Caption: The regulatory network of ILC2s in the tumor microenvironment. Influenced by the local microenvironment, ILC2s exist the signal and functional cross-talk with other immune cells and exhibit inhibitory (left) or facilitating (right) effects on tumors. A regulatory network is formed centered on ILC2s, which act as a crucial regulator in tumor immunity. Specific tumor types associated with each pathway have been marked with colorful spots. M2-TAM M2 tumor-associated macrophages, MDSC myeloid-derived suppressor cells, GM-CSF granulocyte macrophage colony-stimulating factor, CXCL2 C-X-C motif chemokine ligand 2, CCL5 C-C motif chemokine ligand 5.
Paper: Role of ILC2s in Solid Tumors: Facilitate or Inhibit?. Lige Wu, et al. Front Immunol. 2022;13:886045. PMC9203687, F1
Pathway figure: ILC2s in Solid Tumors: Facilitate or Inhibit?
